SynGO synapse annotation of Susd4
GO-CAM causal activity model. Organism: Mus musculus.
Rationale: Figure 4: SUSD4 loss-of-function leads to deficient activity-dependent degradation of GluA2 (GRIA2). "In slices from Susd4 KO mice, this activity-dependent degradation of GluA2 was completely absent. Additionally, the chemical induction of LTD had no effect on the total protein levels of GluD2, another synaptic receptor highly present at PF/PC postsynaptic densities, either in slices from WT or from Susd4 KO mice (Figure 4-figure supplement 1). Thus, SUSD4 specifically controls the activity-dependent degradation of GluA2-containing AMPA receptors during LTD." Further, SUSD4 interactors and co-localized with AMPA receptor subunit GluA2 (Fig. 4-s2) and interacts with SUSD4 interacts with NEDD4 ubiquitin ligases (Fig. 5).. Experimental description: Results, Figure 4 legend: "The number of GluA2 clusters (anti-GluA2 immunolabeling, green) per climbing fiber presynaptic bouton (anti-VGLUT2 immunolabeling, red) and their intensity were quantified in cerebellar sections of juvenile Susd4 knockout (KO) mice and Susd4 wild-type (WT) littermates." overexpressed SUSD4 is mouse species as well: "Full-length Susd4 mouse gene was cloned into the mammalian expression vector pEGFP-N1 (Addgene, MA, Cat#6085-1) to express a SUSD4-GFP fusion construct under the control of the CMV promoter (pSUSD4-GFP)."

Annotated activities:
1. activity of Susd4 [PMID 33661101]
   part of: regulation of postsynaptic neurotransmitter receptor internalization (occurs in cerebellum) [PMID 33661101]

Gene products: Susd4